Relations of Homo sapiens QRFPR in Comparative Toxicogenomics Database, through Pathway Commons
This database curates links between chemicals and genes. Its gene-to-gene pairs are inferred by rule, often only because both genes are linked to the same chemical, so the cited papers may not show a direct effect.

QRFPR has its expression controlled by NOG [PMID 27188386].
QRFPR is affected by FR900359 [PMID 37730182]; arsenite(3-) [PMID 23974009]; benzo[a]pyrene [PMID 27901495, 32234424]; caffeine [PMID 35688186]; chloropicrin [PMID 26352163]; crocidolite asbestos [PMID 29523930]; dorsomorphin [PMID 27188386]; ethylparaben [PMID 37690743]; fonofos [PMID 22847954]; parathion [PMID 22847954]; phenylmercury acetate [PMID 26272509, 27188386]; temozolomide [PMID 31758290]; terbufos [PMID 22847954]; triclosan [PMID 30510588]; valproic acid [PMID 25979313, 26272509, 27188386].